EC 1.5.1.23: Tauropine dehydrogenase (BRENDA) (part 1 of 2)
Synonyms: NAD: tauropine oxidoreductase, SD_TaDH, TaDH, tauropine dehydrogenase, tauropine [(carboxyethyl)-taurine/derived from sulfhydryl-amino acids] dehydrogenase, tauropine [(carboxyethyl)-taurine/derived from sulfhydrylamino acids] dehydrogenase, Tauropine: NAD oxidoreductase, TDH
MetaCyc pathways: pyruvate fermentation to opines

Protein in Arabella iricolor: studied in [Kanno 1996]; tadh (Q8T882) (sandworm, polychaete, 2 isozymes differing at position 41 of the aminoa cid sequence: isozyme 1 has Thr41, isozyme 2 has Ile41) [BRENDA reference 655275]
Reaction and mechanism in Arabella iricolor: tauropine + NAD+ + H2O = taurine + pyruvate + NADH + H+ (Cys146 might be essential for the catalytic reaction) [BRENDA reference 655275]
Natural substrates and products in Arabella iricolor: the enzyme is a dominant pyruvate reductase in this organism [Kanno 1996]; tauropine + NAD+ + H2O <=> taurine + pyruvate + NADH [BRENDA reference 655275]
Substrates and products in Arabella iricolor: Aminomethane sulfonic acid + pyruvate + NADH -> N2-(1-Carboxyethyl)aminomethanesulfonic acid + NAD+ + H2O (at 1.8% of the activity with taurine) [Kanno 1996]; Homotaurine + pyruvate + NADH -> ? (at 2.4% of the activity with taurine) [Kanno 1996]; Hypotaurine + pyruvate + NADH -> N2-(1-Carboxyethyl)aminoethanesulfinic acid + NAD+ + H2O (at 40% of the activity with taurine) [Kanno 1996]; Taurine + 2-oxobutanoate + NADH -> ? [Kanno 1996]; Taurine + 2-oxohexanoate + NADH -> ? (at 4.8% of the activity with pyruvate) [Kanno 1996]; Taurine + 2-oxopentanoate + NADH -> ? (at 7.8% of the activity with pyruvate) [Kanno 1996]; Taurine + 3-hydroxypyruvate + NADH -> ? (at 21.2% of the activity with pyruvate) [Kanno 1996]; Taurine + glyoxylate + NADH -> ? (at 10.9% of the activity with pyruvate) [Kanno 1996]; taurine + oxaloacetate + NADH -> ? [Kanno 1996]; Taurine + pyruvate + NADH -> Tauropine + NAD+ + H2O [Kanno 1996]
Cofactors in Arabella iricolor: NADH [Kanno 1996, BRENDA reference 655275]; NAD+ [BRENDA reference 655275]
Inhibitors (-) in Arabella iricolor: 2-oxobutanoate (slight substrate inhibition) [Kanno 1996]; oxaloacetate (slight substrate inhibition) [Kanno 1996]; pyruvate (substrate inhibition) [Kanno 1996]
KM in Arabella iricolor: 0.036 mM for NADH [Kanno 1996]; 0.051 mM for NAD+ [Kanno 1996]; 0.34 mM for pyruvate [Kanno 1996]; 3.3 mM for 2-oxobutanoate [Kanno 1996]; 4.8 mM for tauropine [Kanno 1996]; 4.9 mM for oxaloacetate [Kanno 1996]; 35.7 mM for taurine [Kanno 1996]
Specific activity in Arabella iricolor: 878.3 µmol/min/mg [Kanno 1996]
Post-translational modification in Arabella iricolor: no glycoprotein (enzyme contains 2 possible N-glycoslyation sites but no carbohydrates) [BRENDA reference 655275]
Subunits in Arabella iricolor: monomer (1 * 43500, SDS-PAGE) [Kanno 1996]; x * 43086, isozyme 1, amino acid sequence calculation, x * 43098, isozyme 2, amino acid sequence calculation, x * 43500, both isozymes, SDS-PAGE [BRENDA reference 655275]; amino acid sequence determination and analysis [BRENDA reference 655275]
Molecular weight in Arabella iricolor: 43500 Da (1 * 43500, SDS-PAGE) [Kanno 1996]; 43700 Da (gel filtration) [Kanno 1996]; 43086 Da (x * 43086, isozyme 1, amino acid sequence calculation, x * 43098, isozyme 2, amino acid sequence calculation, x * 43500, both isozymes, SDS-PAGE) [BRENDA reference 655275]; 43098 Da (x * 43086, isozyme 1, amino acid sequence calculation, x * 43098, isozyme 2, amino acid sequence calculation, x * 43500, both isozymes, SDS-PAGE) [BRENDA reference 655275]; 43500 Da (x * 43086, isozyme 1, amino acid sequence calculation, x * 43098, isozyme 2, amino acid sequence calculation, x * 43500, both isozymes, SDS-PAGE) [BRENDA reference 655275]
pH optimum in Arabella iricolor: 6.6-7.3 (tauropine formation, enzyme form TaDH-1) [Kanno 1996]; 8.5 (tauropine oxidation) [Kanno 1996]
pH range in Arabella iricolor: 5.5-7.9 (50% of maximal activity at pH 5.5 and at pH 7.9, tauropine formation, enzyme form TaDH-1) [Kanno 1996]; 6.8-8.5 (50% of maximal activity at pH 6.8, optimum at pH 8.5, tauropine oxidation, enzyme form TaDH-1) [Kanno 1996]
pI in Arabella iricolor: 6 (isozyme 2) [BRENDA reference 655275]; 7.5 (isozyme 1) [BRENDA reference 655275]
Storage in Arabella iricolor: 4°C, 2 mM KH2PO4-NaOH, pH 7.2, 1 mM EDTA, 10 mM 2-mercaptoethanol, stable for at least 3 weeks [Kanno 1996]
Cloning in Arabella iricolor: DNA and amino acid sequence determination and analysis, sequence comparisons [BRENDA reference 655275]
Purification in Arabella iricolor: 2 enzyme forms: TaDH-1 and TaDH-2 [Kanno 1996]
Names used in Arabella iricolor: TaDH [BRENDA reference 655275]

Protein in Haliotis discus hannai: studied in [Sato 1993a, Sato 1991]; from Japan population (RR), Taiwan population (TT), and the F1 hybrid (TR) [Di 2013]
Natural substrates and products in Haliotis discus hannai: the enzyme plays an important physiological role in energy production during shell fixation activity in the columnella muscle [Sato 1991]
Substrates and products in Haliotis discus hannai: Taurine + pyruvate + NADH -> Tauropine + NAD+ + H2O [Sato 1993a]; Ala + pyruvate + NADH -> ? (about 2% of the activity with taurine) [Sato 1991]; Taurine + 2-oxopentanoate + NADH -> ? [Sato 1991]; Taurine + pyruvate + NADH -> Tauropine + NAD+ + H2O (r) [Sato 1991]; Taurine + pyruvate + NADH -> Tauropine + NAD+ + H2O (no activity with NADPH) [Sato 1991]
Cofactors in Haliotis discus hannai: NADH [Sato 1993a, Di 2013]; NADH (no activity with NADPH) [Sato 1991]; NAD+ [Di 2013]
Inhibitors (-) in Haliotis discus hannai: 5,5'-dithiobis(2-nitrobenzoate) (sulfhydryl reagents restore activity) [Sato 1991]; Cu2+ [Sato 1991]; Fe2+ [Sato 1991]; Fluorescein mercuric acetate (sulfhydryl reagents restore activity) [Sato 1991]; Hg2+ [Sato 1991]; NAD+ [Sato 1991]; pyruvate (substrate inhibition above 8 mM) [Sato 1991]; tauropine [Sato 1991]; Zn2+ [Sato 1991]
KM in Haliotis discus hannai: 0.071 mM for NADH [Sato 1991]; 3.6 mM for 2-oxovalerate (pyruvate) [Sato 1991]; 44.4 mM for taurine [Sato 1991]
Function in Haliotis discus hannai: proteomic analysis, the enzyme shows an expression pattern of Japan > Taiwan/Japan hybrid > Taiwan in the different populations, overview [Di 2013]; physiological function (the enzyme is involved in energy production) [Di 2013]
Source tissue in Haliotis discus hannai: columella muscle [Sato 1993a]; foot muscle [Sato 1993a, Sato 1991]; columella muscle (upper part) [Sato 1991]
Subunits in Haliotis discus hannai: monomer (1 * 42000, SDS-PAGE) [Sato 1991]; x * 45435, sequence calculation [Di 2013]
Molecular weight in Haliotis discus hannai: 42000 Da (gel filtration) [Sato 1991]
pH optimum in Haliotis discus hannai: 7.2 (tauropine formation) [Sato 1991]; 10 (tauropine oxidation) [Sato 1991]
Temperature optimum in Haliotis discus hannai: 30 °C [Sato 1991]
pI in Haliotis discus hannai: 5.34 (sequence calculation) [Di 2013]

Protein in Halichondria japonica: studied in [Sato 1993a, Kanno 1997]; tadh (Q60FC7) [Kan-no 2005]
Substrates and products in Halichondria japonica: Taurine + pyruvate + NADH -> Tauropine + NAD+ + H2O [Sato 1993a]; Aminomethane sulfonic acid + pyruvate + NADH -> N2-(1-Carboxyethyl)aminomethanesulfonic acid + NAD+ + H2O (at 10.9% of the activity with taurine) [Kanno 1997]; Gly + pyruvate + NADH -> ? (at 6.7% of the activity with taurine) [Kanno 1997]; Homotaurine + pyruvate + NADH -> ? (at 8.1% of the activity with taurine) [Kanno 1997]; Hypotaurine + pyruvate + NADH -> N2-(1-Carboxyethyl)aminoethanesulfinic acid + NAD+ + H2O (at 35.2% of the activity with taurine) [Kanno 1997]; Taurine + 2-oxobutanoate + NADH -> ? (,at 7.9% of the activity with pyruvate) [Kanno 1997]; Taurine + 2-oxopentanoate + NADH -> ? (at 4.8% of the activity with pyruvate) [Kanno 1997]; Taurine + 3-hydroxypyruvate + NADH -> ? (at 4.1% of the activity with pyruvate) [Kanno 1997]; Taurine + glyoxylate + NADH -> ? (at 12.8% of the activity with pyruvate) [Kanno 1997]; taurine + oxaloacetate + NADH -> ? (at 85.8% of the activity with pyruvate) [Kanno 1997]; Taurine + pyruvate + NADH -> Tauropine + NAD+ + H2O (r) [Kanno 1997]
Cofactors in Halichondria japonica: NADH [Sato 1993a, Kanno 1997]
Inhibitors (-) in Halichondria japonica: pyruvate [Kanno 1997]; tauropine (substrate inhibition) [Kanno 1997]
KM in Halichondria japonica: 0.036 mM for NADH [Kanno 1997]; 0.068 mM for pyruvate [Kanno 1997]; 0.16 mM for NAD+ [Kanno 1997]; 0.39 mM for tauropine [Kanno 1997]; 37 mM for taurine [Kanno 1997]
Specific activity in Halichondria japonica: 780 µmol/min/mg [Kanno 1997]
Source tissue in Halichondria japonica: whole body [Sato 1993a]
Post-translational modification in Halichondria japonica: protein sequence contains a N-acetylated N-terminal serine and no intrachain disulfide bond [Kan-no 2005]
Subunits in Halichondria japonica: monomer (1 * 37000, SDS-PAGE) [Kanno 1997]; monomer 1 * 36500-37000, SDS-PAGE, 1 * 36430, calculated [Kan-no 2005]
Molecular weight in Halichondria japonica: 36500 Da (gel filtration) [Kanno 1997]; 37000 Da (1 * 37000, SDS-PAGE) [Kanno 1997]; 36500 gel filtration [Kan-no 2005]
pH optimum in Halichondria japonica: 6.8 (tauropine formation) [Kanno 1997]; 9 (tauropine oxidation) [Kanno 1997]
pH range in Halichondria japonica: 5.5-7.4 (50% of maximal activity at pH 5.5 and at pH 7.4, tauropine formation) [Kanno 1997]; 8-9 (pH 8.0: 50% of maximal activity, pH 9.0: optimum, tauropine oxidation) [Kanno 1997]
Stability in Halichondria japonica: unstable to freezing and thawing [Kanno 1997]

Protein in Patiria pectinifera: studied in [Sato 1993a, Kan-no 1998]
Substrates and products in Patiria pectinifera: Taurine + pyruvate + NADH -> Tauropine + NAD+ + H2O [Sato 1993a, Kan-no 1998]; Homotaurine + pyruvate + NADH -> ? (at 32.1% of the activity with taurine) [Kan-no 1998]; Hypotaurine + pyruvate + NADH -> N2-(1-Carboxyethyl)aminoethanesulfinic acid + NAD+ + H2O (at 21.2% of the activity with taurine) [Kan-no 1998]; Taurine + 2-oxobutanoate + NADH -> ? (at 4.4% of the activity with pyruvate) [Kan-no 1998]; Taurine + glyoxylate + NADH -> ? (at 6.8% of the activity with pyruvate) [Kan-no 1998]; taurine + oxaloacetate + NADH -> ? (at 78.1% of the activity with pyruvate) [Kan-no 1998]
Cofactors in Patiria pectinifera: NADH [Sato 1993a, Kan-no 1998]
Inhibitors (-) in Patiria pectinifera: tauropine [Kan-no 1998]
KM in Patiria pectinifera: effect of cosubstrate concentration on the Km-value of tauropine and pyruvate [Kan-no 1998]; 0.054 mM for NADH [Kan-no 1998]; 0.068 mM for pyruvate (NAD+) [Kan-no 1998]; 0.46 mM for pyruvate [Kan-no 1998]; 2.64 mM for tauropine [Kan-no 1998]; 21.3 mM for taurine [Kan-no 1998]
Specific activity in Patiria pectinifera: 551.8 µmol/min/mg [Kan-no 1998]
Source tissue in Patiria pectinifera: body wall [Sato 1993a, Kan-no 1998]
Subunits in Patiria pectinifera: monomer (1 * 41300, SDS-PAGE) [Kan-no 1998]
Molecular weight in Patiria pectinifera: 41300 Da (1 * 41300, SDS-PAGE) [Kan-no 1998]; 42400 Da (gel filtration) [Kan-no 1998]
pH optimum in Patiria pectinifera: 6 (tauropine formation) [Kan-no 1998]; 8.7-9.2 (tauropone oxidation) [Kan-no 1998]
pH range in Patiria pectinifera: 5.1-7.2 (50% of maximal activity at pH 5.1 and at pH 7.2, tauropine formation) [Kan-no 1998]; 8.7-9.2 (50% of maximal activity at pH 8.7 and at pH 9.2, tauropine oxidation) [Kan-no 1998]

Protein in Haliotis tuberculata lamellosa: studied in [Gδde 1987, Gäde 1986]
Substrates and products in Haliotis tuberculata lamellosa: Taurine + pyruvate + NADH -> Tauropine + NAD+ + H2O [Gδde 1987]; Ala + pyruvate + NADH -> ? (at 6% of the activity with taurine) [Gäde 1986]; Taurine + 2-oxobutanoate + NADH -> ? [Gäde 1986]; Taurine + 2-oxopentanoate + NADH -> ? [Gäde 1986]; Taurine + pyruvate + NADH -> Tauropine + NAD+ + H2O (r) [Gäde 1986]
Cofactors in Haliotis tuberculata lamellosa: NADH [Gδde 1987, Gäde 1986]
Inhibitors (-) in Haliotis tuberculata lamellosa: L-lactate (competitive with respect to pyruvate) [Gäde 1986]; NAD+ (competitive to NADH) [Gäde 1986]; succinate (noncompetitive with respect to taurine and pyruvate) [Gäde 1986]; tauropine (mixed type inhibition with respect to pyruvate and taurine) [Gäde 1986]
KM in Haliotis tuberculata lamellosa: effect of cosubstrate concentration on the Km-value of tauropine and pyruvate [Gäde 1986]; 0.022 mM for NADH [Gäde 1986]; 0.29 mM for NAD+ [Gäde 1986]; 3.6 mM for 2-oxovalerate [Gäde 1986]; 9.04 mM for tauropine [Gäde 1986]; 21.1 mM for 2-oxobutanoate [Gäde 1986]; 235 mM for Ala [Gäde 1986]
Specific activity in Haliotis tuberculata lamellosa: 463 µmol/min/mg [Gäde 1986]
Source tissue in Haliotis tuberculata lamellosa: adductor [Gδde 1987, Gäde 1986]
Subunits in Haliotis tuberculata lamellosa: monomer (1 * 42000, SDS-PAGE) [Gäde 1986]
Molecular weight in Haliotis tuberculata lamellosa: 38000 Da (gel filtration) [Gäde 1986]; 42000 Da (1 * 42000, SDS-PAGE) [Gäde 1986]

Protein in Suberites domuncula: tdh (B1GT63) (tdh (B1GT63): demosponge) [Plese 2008]
Natural substrates and products in Suberites domuncula: additional information; comment, then products: involvement of the sponge TaDH in the final step of the glycolytic pathway in the regeneration of NAD+ under anaerobic conditions (not stated) [Plese 2008]; additional information; comment, then products: opine production, opines are condensation products of an amino acid and a ketonic acid or a sugar (not stated) [Plese 2008]; taurine + NADH + H+ + pyruvate; comment, then products: taurine is involved in osmoregulation in marine animals tauropine + NAD+ + H2O [Plese 2008]
Substrates and products in Suberites domuncula: involvement of the sponge TaDH in the final step of the glycolytic pathway in the regeneration of NAD+ under anaerobic conditions; products: (not stated) [Plese 2008]; opine production, opines are condensation products of an amino acid and a ketonic acid or a sugar; products: (not stated) [Plese 2008]; taurine + NADH + H+ + pyruvate taurine is involved in osmoregulation in marine animals; products: tauropine + NAD+ + H2O [Plese 2008]; Taurine + pyruvate + NADH -> Tauropine + NAD+ + H2O [Plese 2008]
Cofactors in Suberites domuncula: NAD(P)+ TaDH displays the GxGxxG/A motif known to be conserved among NAD(P)-dependent dehydrogenases [Plese 2008]; NADH [Plese 2008]
Inhibitors (-) in Suberites domuncula: level of expression of TaDH is controlled by oxygen: TaDH is expressed when the oxygen level is low, during anaerobic glycolysis [Plese 2008]
Source tissue in Suberites domuncula: sponges are collected in Croatia and whole bodys are used for enzyme characterization, high levels of this enzyme in most of cell types [Plese 2008]
Molecular weight in Suberites domuncula: 36920 calculated from amino acid sequence [Plese 2008]; 36920 deduced from cDNA and determined by SDS polyacrylamide gele electrophoresis and Western blot analysis [Plese 2008]
pI in Suberites domuncula: Suberites domuncula theoretical value 5.4 Suberites domuncula calculated from amino acid sequence 5.44 [Plese 2008]
Cloning in Suberites domuncula: cloning of the cDNA by PCR. DNA encoding TaDH is amplified by PCR from Suberites domuncula cDNA library, using the primers that are designed to amplify the complete open reading frame. Expression in Escherichia coli as His-tag fusion protein. Two allelic variants are identified, which are present in the different specimens either in a homozygotic or in a heterozygotic way (length polymorphism (453 bp and 468 bp long) is detected in the second intron and the beginning of third exon). Suberites domuncula [Plese 2008]
Purification in Suberites domuncula: Ni-NTA-column chromatography [Plese 2008]; purification by metal-chelate affinity chromatography on a Ni-NTA-column [Plese 2008]
Names used in Suberites domuncula: SD_TaDH [Plese 2008]; TaDH [Plese 2008]; tauropine dehydrogenase belongs to the family of opine dehydrogenases, phylogenetic analyses indicate that TaDH is only distantly related to the opine dehydrogenases from marine invertebrates, high sequence similarity to bacterial ornithine cyclodeaminases [Plese 2008]; tauropine [(carboxyethyl)-taurine/derived from sulfhydryl-amino acids] dehydrogenase [Plese 2008]; tauropine [(carboxyethyl)-taurine/derived from sulfhydrylamino acids] dehydrogenase [Plese 2008]

Protein in Rhodoglossum japonicum: studied in [Sato 1993b]
Substrates and products in Rhodoglossum japonicum: Homotaurine + pyruvate + NADH -> ? (at 12% of the activity with taurine) [Sato 1993b]; Taurine + pyruvate + NADH -> Tauropine + NAD+ + H2O (r) [Sato 1993b]; Val + pyruvate + NADH -> ? (at 17% of the activity with taurine) [Sato 1993b]
Cofactors in Rhodoglossum japonicum: NADH [Sato 1993b]
KM in Rhodoglossum japonicum: 0.054 mM for NADH [Sato 1993b]; 0.12 mM for NAD+ [Sato 1993b]; 0.8 mM for pyruvate [Sato 1993b]; 15 mM for taurine [Sato 1993b]; 30 mM for tauropine [Sato 1993b]
Specific activity in Rhodoglossum japonicum: 25 µmol/min/mg [Sato 1993b]
Subunits in Rhodoglossum japonicum: monomer [Sato 1993b]
Molecular weight in Rhodoglossum japonicum: 39000 Da (gel filtration) [Sato 1993b]
pH optimum in Rhodoglossum japonicum: 7.2 (tauropine formation) [Sato 1993b]; 9.7 (tauropine oxidation) [Sato 1993b]
Temperature optimum in Rhodoglossum japonicum: 30 °C [Sato 1993b]
Thermal stability in Rhodoglossum japonicum: 35 °C (unstable above) [Sato 1993b]

Protein in Pinna nobilis: collected in the straits of Messina area (central Mediterranean) between May and June of 2011, from two nearby marine and brackish-water sites, two populations [Lagana 2014]
Cofactors in Pinna nobilis: NAD+ [Lagana 2014]; NADH [Lagana 2014]
Inhibitors (-) in Pinna nobilis: the enzyme activity in adductor muscle decreases following the marine-brackish gradient [Lagana 2014]
Function in Pinna nobilis: metabolism (bivalves have evolved diverse and highly specialised strategies for surviving in hypoxic episodes including pathways that are efficient both in terms of ATP production, and in minimising H+ and toxic end product accumulation. Under these circumstances, glycogen is metabolized to pyruvate and the cytosolic NADH/NAD+ redox ratio is balanced by the reduction of pyruvate to lactate. Alternatively, NAD+ can be recycled more efficiently by coupling an amino acid to pyruvate, with formation of opines such as alanopine, tauropine, octopine, and strombine. Specimens utilizing the octopine rather than the alanopine pathway will increase energy flow rapidly, developing a major ability to counteract environmental variations. The high ratio between malate dehydrogenase/lactate dehydrogenase is due to the ability of Pinna nobilis to turn on anaerobic metabolism as a consequence of environmental or anthropogenic stresses. Anaerobic pathways are not all equivalent in terms of energy production based upon maximum rates for ATP output (lactate > octopine > alanopine = strombine)) [Lagana 2014]; comparisons of opine dehydrogenases activities (octopine dehydrogenase, alanopine dehydrogenase, strombine dehydrogenase, and tauropine dehydrogenase) in the adductor muscle, overview. The ODH activity in adductor muscle increases following the marine-brackish gradient, while the one of ADH, SDH and TDH decreases following the same gradient [Lagana 2014]
Source tissue in Pinna nobilis: adductor muscle (the adductor muscle also shows a conspicuous amount of strombine dehydrogenase) [Lagana 2014]; gill [Lagana 2014]; hepatopancreas [Lagana 2014]; mantle [Lagana 2014]; enzyme tissue distribution and expression analysis [Lagana 2014]
pH optimum in Pinna nobilis: 7 (assay at) [Lagana 2014]
Temperature optimum in Pinna nobilis: 25 °C (assay at) [Lagana 2014]
Names used in Pinna nobilis: TDH [Lagana 2014]

Protein in Haliotis laevigata / Haliotis rubra: studied in [Alter 2021]
Natural substrates and products in Haliotis laevigata / Haliotis rubra: tauropine + NAD+ + H2O -> taurine + pyruvate + NADH + H+ [Alter 2021]
Cofactors in Haliotis laevigata / Haliotis rubra: NAD+ [Alter 2021]; NADH [Alter 2021]
Specific activity in Haliotis laevigata / Haliotis rubra: enzyme activities (U*mg P-1) of tauropine dehydrogenase (TDH) in the foot and adductor muscles (combined) of hybrids, Haliotis rubra compared to Haliotis laevigata acclimated to 16°C and 100% air saturation (O2sat), or 16°C and 70% O2sat, or 23°C and 100% O2sat, or 23°C and 70% O2sat, overview [Alter 2021]
Function in Haliotis laevigata / Haliotis rubra: the differences in movement, anaerobic enzyme activities, and MO2 between hybrids and pure species in this study are not marked enough to support the original hypothesis that hybrids have an energetic advantage over pure species [Alter 2021]; physiological function (the major anaerobic enzymes produced by abalone are lactate dehydrogenase (LDH) and tauropine dehydrogenase (TDH), which catalyse the reaction of pyruvate to D-lactate and tauropine, respectively. Abalone produce energy via opine and lactate pathways not only during functional tissue hypoxia that results from exercise but also during environmental hypoxia and thermal stress. Abalone are experimentally acclimated to control (16°C) and typical summer temperatures (23°C), each with oxygen treatments of 100% air saturation (O2sat) or 70% O2sat. During the first phase (chronic exposure), movement and oxygen consumption rates (MO2) of abalone are measured during a 2 day observation period at stable acclimation conditions. Additionaly, lactate dehydrogenase (LDH) and tauropine dehydrogenase (TDH) activities are measured. During phase two (acute exposure), O2sat is raised to 100% for abalone acclimated to 70% O2sat followed by an acute decrease in oxygen to anoxia for all acclimation groups during which movement and MO2 are determined again. During the chronic exposure, hybrids and Haliotis laevigata move shorter distances than Haliotis rubra. Resting MO2, LDH and TDH activities, however, are similar between abalone types but are increased at 23°C compared to 16°C. During the acute exposure, the initial increase to 100% O2sat for individuals acclimated to 70% O2sat result in increased movement compared to individuals acclimated to 100% O2sat for hybrids and Haliotis rubra when compared within type of abalone. Similarly, MO2 during spontaneous activity of all three types of abalone previously subjected to 70% O2sat increase above those at 100% O2sat. When oxygen levels have dropped below the critical oxygen level (Pcrit), movement in hybrids and Haliotis laevigata increase up to 6.5fold compared to movement above Pcrit. Differences in movement and energy use between hybrids and pure species are not marked enough to support the hypothesis that the purportedly higher growth in hybrids is due to an energetic advantage over pure species. Lactate dehydrogenase activity is twice as high in abalone_23°C in comparison to abalone_16°C, as is TDH activity. Further, TDH activity tends to be influenced by acclimation oxygen level and type of abalone. While movement tends to decrease with increasing temperatures, resting MO2 as well as LDH and TDH activities are increased at the higher temperature in all three types of abalone during the chronic exposure) [Alter 2021]
Source tissue in Haliotis laevigata / Haliotis rubra: adductor [Alter 2021]; foot [Alter 2021]; abalone are acclimated to control (16°C) and typical summer temperatures (23°C), each with oxygen treatments of 100% air saturation (O2sat) or 70% O2sat [Alter 2021]
Names used in Haliotis laevigata / Haliotis rubra: TDH [Alter 2021]

Protein in Haliotis diversicolor: Japanese population (JJ), Taiwanese population (TT), and Vietnamese population (VV) [Di 2016]
Cofactors in Haliotis diversicolor: NAD+ [Di 2016]; NADH [Di 2016]
Function in Haliotis diversicolor: proteomic analysis of foot muscle proteins from three geographical populations of Haliotis diversicolor, the enzyme shows an expression pattern in the populations of Japan > Vietnam > Taiwan, overview [Di 2016]; physiological function (the enzyme pertains to muscle contraction and muscle protein regulation, it is involved in energy production) [Di 2016]
Source tissue in Haliotis diversicolor: foot muscle (enzyme expression pattern, overview) [Di 2016]
Cloning in Haliotis diversicolor: genotyping of different populations and proteomic analysis, overview [Di 2016]

Protein in Anadara broughtonii / Meretrix lusoria: studied in [Sato 1993a]
Substrates and products in Anadara broughtonii / Meretrix lusoria: Taurine + pyruvate + NADH -> Tauropine + NAD+ + H2O [Sato 1993a]
Cofactors in Anadara broughtonii / Meretrix lusoria: NADH [Sato 1993a]
Source tissue in Anadara broughtonii / Meretrix lusoria: adductor [Sato 1993a]; foot muscle [Sato 1993a]

Protein in Capitulum mitella: studied in [Sato 1993a]
Substrates and products in Capitulum mitella: Taurine + pyruvate + NADH -> Tauropine + NAD+ + H2O [Sato 1993a]
Cofactors in Capitulum mitella: NADH [Sato 1993a]
Source tissue in Capitulum mitella: body wall (muscle) [Sato 1993a]; muscle [Sato 1993a]

Protein in Scelidotoma gigas: studied in [Sato 1993a]
Substrates and products in Scelidotoma gigas: Taurine + pyruvate + NADH -> Tauropine + NAD+ + H2O [Sato 1993a]
Cofactors in Scelidotoma gigas: NADH [Sato 1993a]
Source tissue in Scelidotoma gigas: columella muscle [Sato 1993a]; foot muscle [Sato 1993a]

Protein in Anthopleura japonica / Anthopleura nigrescens / Liolophura japonica / Perinereis nuntia / Pseudopotamilla occelata: studied in [Sato 1993a]
Substrates and products in Anthopleura japonica / Anthopleura nigrescens / Liolophura japonica / Perinereis nuntia / Pseudopotamilla occelata: Taurine + pyruvate + NADH -> Tauropine + NAD+ + H2O [Sato 1993a]
Cofactors in Anthopleura japonica / Anthopleura nigrescens / Liolophura japonica / Perinereis nuntia / Pseudopotamilla occelata: NADH [Sato 1993a]
Source tissue in Anthopleura japonica / Anthopleura nigrescens / Liolophura japonica / Perinereis nuntia / Pseudopotamilla occelata: whole body [Sato 1993a]

Protein in Azumapecten farreri nipponensis / Crassostrea gigas / Mizuhopecten yessoensis: studied in [Sato 1993a]
Substrates and products in Azumapecten farreri nipponensis / Crassostrea gigas / Mizuhopecten yessoensis: Taurine + pyruvate + NADH -> Tauropine + NAD+ + H2O [Sato 1993a]
Cofactors in Azumapecten farreri nipponensis / Crassostrea gigas / Mizuhopecten yessoensis: NADH [Sato 1993a]
Source tissue in Azumapecten farreri nipponensis / Crassostrea gigas / Mizuhopecten yessoensis: adductor [Sato 1993a]

Protein in Balanus cariosus: studied in [Sato 1993a]
Substrates and products in Balanus cariosus: Taurine + pyruvate + NADH -> Tauropine + NAD+ + H2O [Sato 1993a]
Cofactors in Balanus cariosus: NADH [Sato 1993a]
Source tissue in Balanus cariosus: muscle [Sato 1993a]

Protein in Buccinum isaotakii / Cellana grata / Chlorostoma lischkei / Fusitriton oregonensis / Littorina brevicula / Neptunea arthritica / Reishia clavigera / Ruditapes philippinarum: studied in [Sato 1993a]
Substrates and products in Buccinum isaotakii / Cellana grata / Chlorostoma lischkei / Fusitriton oregonensis / Littorina brevicula / Neptunea arthritica / Reishia clavigera / Ruditapes philippinarum: Taurine + pyruvate + NADH -> Tauropine + NAD+ + H2O [Sato 1993a]
Cofactors in Buccinum isaotakii / Cellana grata / Chlorostoma lischkei / Fusitriton oregonensis / Littorina brevicula / Neptunea arthritica / Reishia clavigera / Ruditapes philippinarum: NADH [Sato 1993a]
Source tissue in Buccinum isaotakii / Cellana grata / Chlorostoma lischkei / Fusitriton oregonensis / Littorina brevicula / Neptunea arthritica / Reishia clavigera / Ruditapes philippinarum: foot muscle [Sato 1993a]

Protein in Octopus vulgaris / Todarodes pacificus: studied in [Sato 1993a]
Substrates and products in Octopus vulgaris / Todarodes pacificus: Taurine + pyruvate + NADH -> Tauropine + NAD+ + H2O [Sato 1993a]
Cofactors in Octopus vulgaris / Todarodes pacificus: NADH [Sato 1993a]
Source tissue in Octopus vulgaris / Todarodes pacificus: mantle muscle [Sato 1993a]

References:
[Sato 1993a] Sato, M.; Takeuchi, M.; Kanno, N.; Nagahisa, E.; Sato, Y. Distribution of opine dehydrogenases and lactate dehydrogenase activities in marine animals (1993), Comp. Biochem. Physiol. B, 106, 955-960.
[Gδde 1987] Gδde, G. A specific enzymatic method for determination of taurine (1987), Biol. Chem. Hoppe-Seyler, 368, 1519-1523.
[Gäde 1986] Gäde, G. Purification and properties of tauropine dehydrogenase from the shell adductor muscle of the ormer, Haliotis lamellosa (1986), Eur. J. Biochem., 160, 311-318.
[Sato 1991] Sato, M.; Takeuchi, M.; Kanno, N.; Nagahisa, E.; Sato, Y. Characterization and physiological role of tauropine dehydrogenase and lactate dehydrogenase from muscle of abalone, Haliotis discus hannai (1991), Tohoku J. Agric. Res., 41, 83-95.
[Kanno 1997] Kanno, N.; Sato, M.; Nagahisa, E.; Sato, Y. Purification and characterization of tauropine dehydrogenase from the marine sponge Halichondria japonica Kadota (demospongia) (1997), Fish. Sci., 63, 414-420.
[Sato 1993b] Sato, M.; Takeuchi, M.; Kanno, N.; Nagahisa, E.; Sato, Y. Purification and properties of tauropine dehydrogenase from a red alga Rhodoglossum japonicum (1993), Hydrobiologia, 260/261, 673-678.
[Kan-no 1998] Kan-no, N.; Sato, M.; Yokoyama, T.; Nagahisa, E.; Sato, Y. Tauropine dehydrogenase from the starfish Asterina pectinifera (echinodermata: asteroidea): presence of opine production pathway in a deuterostome invertebrate (1998), Comp. Biochem. Physiol. B, 121, 323-332.
[Kanno 1996] Kanno, N.; Sato, M.; Nagahisa, E.; Sato, Y. Tauropine dehydrogenase from the sandworm Arabella iricolor (polychaeta: errantia): purification and characterization (1996), Comp. Biochem. Physiol. B, 114, 409-416.
[BRENDA reference 655275] BRENDA reference 655275 
[Kan-no 2005] Kan-no, N.; Matsu-ura, H.; Jikihara, S.; Yamamoto, T.; Endo, N.; Moriyama, S.; Nagahisa, E.; Sato, M. Tauropine dehydrogenase from the marine sponge Halichondria japonica is a homolog of ornithine cyclodeaminase/m-crystallin (2005), Comp. Biochem. Physiol. B, 141B, 331-339.
[Plese 2008] Plese, B.; Grebenjuk, V.A.; Schroeder, H.C.; Breter, H.J.; Mueller, I.M.; Mueller, W.E. Cloning and expression of a tauropine dehydrogenase from the marine sponge Suberites domuncula (2008), Mar. Biol., 153, 1219-1232.
[Lagana 2014] Lagana, G.; Barreca, D.; Giacobbe, S.; Bellocco, E. Anaerobiosis and metabolic plasticity of Pinna nobilis biochemical and ecological features (2014), Biochem. Syst. Ecol., 56, 138-143 .
[Di 2016] Di, G.; Miao, X.; Ke, C.; Kong, X.; Li, H.; You, W. Protein changes in abalone foot muscle from three geographical populations of Haliotis diversicolor based on proteomic approach (2016), Ecol. Evol., 6, 3645-3657 .
[Di 2013] Di, G.; You, W.; Yu, J.; Wang, D.; Ke, C. Genetic changes in muscle protein following hybridization between Haliotis diversicolor reeve Japan and Taiwan populations revealed using a proteomic approach (2013), Proteomics, 13, 845-859 .
[Alter 2021] Alter, K.; Morash, A.; Andrewartha, S.; Andrew, S.; Clark, T.; Elliott, N.; Frappell, P. Aerobic and anaerobic movement energetics of hybrid and pure parental abalone (2021), J. Comp. Physiol. B, 191, 1111-1124 .